Map3k3 (MGI:MGI:1346874)
Organism: Mus musculus
Type: Gene Ontology causal activity model

Annotated activities:
- Map3k3 acts causally upstream of or within blood vessel development (occurs in heart) [mutant phenotype: PMID 10700190]
- Map3k3 acts causally upstream of or within positive regulation of p38MAPK cascade [direct assay: PMID 10700190]
- Map3k3 acts causally upstream of or within intracellular signal transduction [sequence orthology: PMID 15001576]
- Map3k3 acts causally upstream of or within protein autophosphorylation [sequence orthology: PMID 15001576]
- Map3k3 acts causally upstream of or within blood vessel development (occurs in future brain) [mutant phenotype: PMID 10700190]
- Map3k3 acts causally upstream of or within blood vessel development (occurs in yolk sac) [mutant phenotype: PMID 10700190]
- Map3k3 has protein kinase activity [sequence orthology: PMID 15001576]